Eif4a1 (MGI:MGI:95303)
GO-CAM causal activity model. Organism: Mus musculus.

Annotated activities:
- Eif4a1 has double-stranded RNA binding [sequence orthology: PMID 21266579]